ModelSEED biochemistry: compounds

MCPA (cpd19792): formula C9H8ClO3, charge -1, mass 200.0; SMILES Cc1cc(Cl)ccc1OCC(=O)[O-]; InChIKey WHKUVVPPKQRRBV-UHFFFAOYSA-M; synonyms (2-Methyl-4-chlorophenoxy)acetic acid; 4-chloro-2-methylphenoxyacetate; KEGG C18528; MetaCyc CPD-10614; reaction: O2 + 2-Oxoglutarate + MCPA => CO2 + Succinate + Glyoxalate + 4-Chloro-2-methylphenol (rxn25896)
2-Methyl-4-chlorophenoxybutyric acid (cpd19793): formula C11H12ClO3, charge -1, mass 228.0; SMILES Cc1cc(Cl)ccc1OCCCC(=O)[O-]; InChIKey LLWADFLAOKUBDR-UHFFFAOYSA-M; synonyms MCPB; KEGG C18529
Quizalofop-ethyl (cpd19794): formula C19H17ClN2O4, charge 0, mass 372.0; SMILES CCOC(=O)C(C)Oc1ccc(Oc2cnc3cc(Cl)ccc3n2)cc1; InChIKey OSUHJPCHFDQAIT-UHFFFAOYSA-N; KEGG C18530
Clomeprop (cpd19795): formula C16H15Cl2NO2, charge 0, mass 323.0; SMILES Cc1c(Cl)cc(OC(C)C(=O)Nc2ccccc2)cc1Cl; InChIKey RKEPXZFDMPAEAN-UHFFFAOYSA-N; KEGG C18531
Ethychlozate (cpd19796): formula C11H11ClN2O2, charge 0, mass 238.0; SMILES CCOC(=O)Cc1[nH]nc2ccc(Cl)cc12; InChIKey GLPZEHFBLBYFHN-UHFFFAOYSA-N; KEGG C18532
alpha-Naphthylacetamide (cpd19797): formula C12H11NO, charge 0, mass 185.0; SMILES NC(=O)Cc1cccc2ccccc12; InChIKey XFNJVKMNNVCYEK-UHFFFAOYSA-N; synonyms 1-Naphthaleneacetamide; 1-naphthalene acetamide; 1-naphthaleneacetamide; 1-naphthylacetamide; 2-(1-naphthyl)acetamide; 2-(naphthalen-1-yl)acetamide; Amid-Thin; Amid-Thin W; KEGG C18533; MetaCyc ALPHA-NAPHTHALENEACETAMIDE; ChEBI 81810; reaction: H2O + alpha-Naphthylacetamide => NH3 + 1-Naphthylacetic acid (rxn55749)
1-Naphthaleneacetic acid sodium salt (cpd19798): formula C12H9NaO2, charge 0; SMILES O=C([O-])Cc1cccc2ccccc12.[Na+]; InChIKey CJUUXVFWKYRHAR-UHFFFAOYSA-M; KEGG C18534
Acequinocyl (cpd19799): formula C24H32O4, charge 0, mass 384.0; SMILES CCCCCCCCCCC=Cc1c(OC(C)=O)c(O)c2ccccc2c1O; InChIKey FFGIWZWTLTUVFP-UHFFFAOYSA-N; KEGG C18535
Benzobicyclon (cpd19800): formula C22H19ClO4S2, charge 0, mass 446.0; SMILES CS(=O)(=O)c1ccc(C(=O)C2=C(Sc3ccccc3)C3CCC(C3)C2=O)c(Cl)c1; InChIKey VIXCLRUCUMWJFF-UHFFFAOYSA-N; KEGG C18536
Dimethametryn (cpd19801): formula C11H21N5S, charge 0, mass 255.0; SMILES CCNc1nc(NC(C)C(C)C)nc(SC)n1; InChIKey IKYICRRUVNIHPP-UHFFFAOYSA-N; KEGG C18537
Prohydrojasmon (cpd19802): formula C15H26O3, charge 0, mass 254.0; SMILES CCCCC[C@H]1C(=O)CC[C@@H]1CC(=O)OCCC; InChIKey IPDFPNNPBMREIF-CHWSQXEVSA-N; KEGG C18538
Sethoxydim (cpd19803): formula C17H28NO3S, charge -1, mass 327.0; SMILES CCC/C(=N\OCC)[C-]1C(=O)CC(CC(C)SCC)CC1=O; InChIKey JXLQGBODOBBKHB-NBVRZTHBSA-N; KEGG C18539
Tepraloxydim (cpd19804): formula C17H23ClNO4, charge -1, mass 341.0; SMILES CC/C(=N\OC/C=C/Cl)[C-]1C(=O)CC(C2CCOCC2)CC1=O; InChIKey NFLZNEDDBMVTNB-BMVIKAAMSA-N; KEGG C18540
Trinexapac-ethyl (cpd19805): formula C13H14O5, charge -2, mass 252.0; SMILES CCOC([O-])=c1cc(O)c(=C([O-])C2CC2)c(O)c1; InChIKey AYGRUKWONNZYSF-ASTTUFTASA-L; KEGG C18541
Prometryn (cpd19806): formula C10H19N5S, charge 0, mass 241.0; SMILES CSc1nc(NC(C)C)nc(NC(C)C)n1; InChIKey AAEVYOVXGOFMJO-UHFFFAOYSA-N; synonyms prometryne; KEGG C18542; MetaCyc CPD-9344
Flupoxam (cpd19807): formula C19H14ClF5N4O2, charge 0, mass 460.0; SMILES NC(=O)c1nc(-c2ccccc2)n(-c2ccc(Cl)c(COCC(F)(F)C(F)(F)F)c2)n1; InChIKey AOQMRUTZEYVDIL-UHFFFAOYSA-N; KEGG C18543
Simeconazole (cpd19808): formula C14H20FN3OSi, charge 0, mass 293.0; SMILES C[Si](C)(C)CC(O)(Cn1cncn1)c1ccc(F)cc1; InChIKey YABFPHSQTSFWQB-UHFFFAOYSA-N; KEGG C18544
Cyenopyrafen (cpd19809): formula C24H31N3O2, charge 0, mass 393.0; SMILES Cc1nn(C)c(/C(OC(=O)C(C)(C)C)=C(\C#N)c2ccc(C(C)(C)C)cc2)c1C; InChIKey APJLTUBHYCOZJI-VZCXRCSSSA-N; KEGG C18545
Ioxynil (cpd19810): formula C7H2I2NO, charge -1, mass 371.0; SMILES N#Cc1cc(I)c([O-])c(I)c1; InChIKey NRXQIUSYPAHGNM-UHFFFAOYSA-M; KEGG C18546
Boscalid (cpd19811): formula C18H12Cl2N2O, charge 0, mass 342.0; SMILES O=C(Nc1ccccc1-c1ccc(Cl)cc1)c1cccnc1Cl; InChIKey WYEMLYFITZORAB-UHFFFAOYSA-N; KEGG C18547
Mepronil (cpd19812): formula C17H19NO2, charge 0, mass 269.0; SMILES Cc1ccccc1C(=O)Nc1cccc(OC(C)C)c1; InChIKey BCTQJXQXJVLSIG-UHFFFAOYSA-N; KEGG C18548
Diflufenican (cpd19813): formula C19H11F5N2O2, charge 0, mass 394.0; SMILES O=C(Nc1ccc(F)cc1F)c1cccnc1Oc1cccc(C(F)(F)F)c1; InChIKey WYEHFWKAOXOVJD-UHFFFAOYSA-N; synonyms 2',4'-Difluoro-2-(alpha,alpha,alpha-trifluoro-m-tolyloxy)nicotinanilide; N-(2,4-difluorophenyl)-2-[3-(trifluoromethyl)phenoxy]pyridine-3-carboxamide; KEGG C18549; MetaCyc CPD-21291
Tiadinil (cpd19814): formula C11H10ClN3OS, charge 0, mass 267.0; SMILES Cc1ccc(NC(=O)c2snnc2C)cc1Cl; InChIKey VJQYLJSMBWXGDV-UHFFFAOYSA-N; KEGG C18550
Fluoroimide (cpd19815): formula C10H4Cl2FNO2, charge 0, mass 259.0; SMILES O=C1C(Cl)=C(Cl)C(=O)N1c1ccc(F)cc1; InChIKey IPENDKRRWFURRE-UHFFFAOYSA-N; KEGG C18551
Ethiprole (cpd19816): formula C13H9Cl2F3N4OS, charge 0, mass 396.0; SMILES CCS(=O)c1c(C#N)nn(-c2c(Cl)cc(C(F)(F)F)cc2Cl)c1N; InChIKey FNELVJVBIYMIMC-UHFFFAOYSA-N; KEGG C18552
Spirodiclofen (cpd19817): formula C21H24Cl2O4, charge 0, mass 410.0; SMILES CCC(C)(C)C(=O)OC1=C(c2ccc(Cl)cc2Cl)C(=O)OC12CCCCC2; InChIKey DTDSAWVUFPGDMX-UHFFFAOYSA-N; KEGG C18553
Pyraflufen-ethyl (cpd19818): formula C15H13Cl2F3N2O4, charge 0, mass 412.0; SMILES CCOC(=O)COc1cc(-c2nn(C)c(OC(F)F)c2Cl)c(F)cc1Cl; InChIKey APTZNLHMIGJTEW-UHFFFAOYSA-N; KEGG C18554
Benzofenap (cpd19819): formula C22H20Cl2N2O3, charge 0, mass 430.0; SMILES Cc1ccc(C(=O)COc2c(C(=O)c3ccc(Cl)c(C)c3Cl)c(C)nn2C)cc1; InChIKey JDWQITFHZOBBFE-UHFFFAOYSA-N; KEGG C18555
Pyrazoxyfen (cpd19820): formula C20H16Cl2N2O3, charge 0, mass 402.0; SMILES Cc1nn(C)c(OCC(=O)c2ccccc2)c1C(=O)c1ccc(Cl)cc1Cl; InChIKey FKERUJTUOYLBKB-UHFFFAOYSA-N; KEGG C18556
Milbemectin (cpd19821): formula C31H44O7, charge 0, mass 528.0; SMILES CC1=C[C@H]2C(=O)O[C@H]3C[C@@H](C/C=C(\C)C[C@@H](C)/C=C/C=C4\CO[C@H]([C@@H]1O)[C@@]42O)O[C@@]1(CC[C@H](C)[C@@H](C)O1)C3; InChIKey ZLBGSRMUSVULIE-GSMJGMFJSA-N; KEGG C18557
Azoxystrobin (cpd19822): formula C22H17N3O5, charge 0, mass 403.0; SMILES CO/C=C(/C(=O)OC)c1ccccc1Oc1cc(Oc2ccccc2C#N)ncn1; InChIKey WFDXOXNFNRHQEC-GHRIWEEISA-N; KEGG C18558
Metominostrobin (cpd19823): formula C16H16N2O3, charge 0, mass 284.0; SMILES CNC(=O)/C(=N/OC)c1ccccc1Oc1ccccc1; InChIKey HIIRDDUVRXCDBN-OBGWFSINSA-N; KEGG C18559
Orysastrobin (cpd19824): formula C18H25N5O5, charge 0, mass 391.0; SMILES CNC(=O)/C(=N/OC)c1ccccc1CO/N=C(C)/C(=N/OC)C(/C)=N/OC; InChIKey JHIPUJPTQJYEQK-ZLHHXESBSA-N; KEGG C18560
Pyraclostrobin (cpd19825): formula C19H18ClN3O4, charge 0, mass 387.0; SMILES COC(=O)N(OC)c1ccccc1COc1ccn(-c2ccc(Cl)cc2)n1; InChIKey HZRSNVGNWUDEFX-UHFFFAOYSA-N; KEGG C18561
Trifloxystrobin (cpd19826): formula C20H19F3N2O4, charge 0, mass 408.0; SMILES CO/N=C(/C(=O)OC)c1ccccc1CO/N=C(\C)c1cccc(C(F)(F)F)c1; InChIKey ONCZDRURRATYFI-TVJDWZFNSA-N; KEGG C18562
Bensultap (cpd19827): formula C17H22NO4S4, charge 1, mass 431.0; SMILES C[NH+](C)C(CSS(=O)(=O)c1ccccc1)CSS(=O)(=O)c1ccccc1; InChIKey YFXPPSKYMBTNAV-UHFFFAOYSA-O; KEGG C18563
Glyphosate-isopropylammonium (cpd19828): formula C6H16N2O5P, charge -1; SMILES CC(C)[NH3+].O=C([O-])C[NH2+]CP(=O)([O-])[O-]; InChIKey ZEKANFGSDXODPD-UHFFFAOYSA-M; KEGG C18564
Glyphosate-monoammonium (cpd19829): formula C3H10N2O5P, charge -1; SMILES O=C([O-])C[NH2+]CP(=O)([O-])[O-].[NH4+]; InChIKey PDYXIVPKOMYDOK-UHFFFAOYSA-M; KEGG C18565
Calcium peroxide (cpd19830): formula H2CaO2, charge 2; SMILES OO.[Ca+2]; InChIKey NAJARLGMAORUCO-UHFFFAOYSA-N; KEGG C18566
Thallium sulfate (cpd19831): formula O4STl2, charge 0; SMILES O=S(=O)([O-])[O-].[TlH2+].[TlH2+]; InChIKey YTQVHRVITVLIRD-UHFFFAOYSA-L; KEGG C18567
Iminoctadine acetate (cpd19832): formula C24H53N7O6, charge 0; SMILES CC(=O)[O-].CC(=O)[O-].CC(=O)[O-].NC(=[NH2+])NCCCCCCCC[NH2+]CCCCCCCC[NH+]=C(N)N; InChIKey FKWDSATZSMJRLC-UHFFFAOYSA-N; KEGG C18568
Indoxacarb (cpd19833): formula C22H17ClF3N3O7, charge 0, mass 527.0; SMILES COC(=O)N(C(=O)N1CO[C@@]2(C(=O)OC)Cc3cc(Cl)ccc3C2=N1)c1ccc(OC(F)(F)F)cc1; InChIKey VBCVPMMZEGZULK-NRFANRHFSA-N; KEGG C18569
Chloridazon (cpd19834): formula C10H8ClN3O, charge 0, mass 221.0; SMILES Nc1cnn(-c2ccccc2)c(=O)c1Cl; InChIKey WYKYKTKDBLFHCY-UHFFFAOYSA-N; KEGG C18570
Oxaziclomefone (cpd19835): formula C20H19Cl2NO2, charge 0, mass 375.0; SMILES CC1=C(c2ccccc2)C(=O)N(C(C)(C)c2cc(Cl)cc(Cl)c2)CO1; InChIKey FCOHEOSCARXMMS-UHFFFAOYSA-N; KEGG C18571
Oxpoconazole fumarate (cpd19836): formula C42H50Cl2N6O8, charge -2; SMILES CC1(C)COC(C)(CCCc2ccc(Cl)cc2)N1C(=O)n1ccnc1.CC1(C)COC(C)(CCCc2ccc(Cl)cc2)N1C(=O)n1ccnc1.O=C([O-])/C=C/C(=O)[O-]; InChIKey IKNXXTIMVROREQ-WXXKFALUSA-L; KEGG C18572
Cyazofamid (cpd19837): formula C13H13ClN4O2S, charge 0, mass 324.0; SMILES Cc1ccc(-c2c(Cl)nc(C#N)n2S(=O)(=O)N(C)C)cc1; InChIKey YXKMMRDKEKCERS-UHFFFAOYSA-N; KEGG C18573
Dithianon (cpd19838): formula C14H4N2O2S2, charge 0, mass 296.0; SMILES N#Cc1sc2c(=O)c3ccccc3c(=O)c=2sc1C#N; InChIKey PYZSVQVRHDXQSL-UHFFFAOYSA-N; KEGG C18574
Quinoxaline (cpd19839): formula C8H6N2, charge 0, mass 130.0; SMILES c1ccc2nccnc2c1; InChIKey XSCHRSMBECNVNS-UHFFFAOYSA-N; KEGG C18575
Clofentezine (cpd19840): formula C14H8Cl2N4, charge 0, mass 302.0; SMILES Clc1ccccc1-c1nnc(-c2ccccc2Cl)nn1; InChIKey UXADOQPNKNTIHB-UHFFFAOYSA-N; KEGG C18576
Diquat (cpd19841): formula C12H12N2, charge 2, mass 184.0; SMILES c1cc[n+]2c(c1)-c1cccc[n+]1CC2; InChIKey SYJFEGQWDCRVNX-UHFFFAOYSA-N; KEGG C18577
Fluazinam (cpd19842): formula C13H4Cl2F6N4O4, charge 0, mass 464.0; SMILES O=[N+]([O-])c1cc(C(F)(F)F)c(Cl)c([N+](=O)[O-])c1Nc1ncc(C(F)(F)F)cc1Cl; InChIKey UZCGKGPEKUCDTF-UHFFFAOYSA-N; KEGG C18578
Ferimzone (cpd19843): formula C15H18N4, charge 0, mass 254.0; SMILES C/C(=N/Nc1nc(C)cc(C)n1)c1ccccc1C; InChIKey GOWLARCWZRESHU-AQTBWJFISA-N; synonyms (Z)-Ferimzone; KEGG C18579
Pyriprole (cpd19844): formula C18H10Cl2F5N5S, charge 0, mass 493.0; SMILES N#Cc1nn(-c2c(Cl)cc(C(F)(F)F)cc2Cl)c(NCc2ccccn2)c1SC(F)F; InChIKey MWMQNVGAHVXSPE-UHFFFAOYSA-N; KEGG C18580
Amisulbrom (cpd19845): formula C13H13BrFN5O4S2, charge 0, mass 466.0; SMILES Cc1c(Br)c2ccc(F)cc2n1S(=O)(=O)c1ncn(S(=O)(=O)N(C)C)n1; InChIKey BREATYVWRHIPIY-UHFFFAOYSA-N; KEGG C18581
Butralin (cpd19846): formula C14H21N3O4, charge 0, mass 295.0; SMILES CCC(C)Nc1c([N+](=O)[O-])cc(C(C)(C)C)cc1[N+](=O)[O-]; InChIKey SPNQRCTZKIBOAX-UHFFFAOYSA-N; KEGG C18582
Dimethomorph (cpd19847): formula C21H22ClNO4, charge 0, mass 387.0; SMILES COc1ccc(/C(=C/C(=O)N2CCOCC2)c2ccc(Cl)cc2)cc1OC; InChIKey QNBTYORWCCMPQP-NBVRZTHBSA-N; KEGG C18583
Quinoclamin (cpd19848): formula C10H6ClNO2, charge 0, mass 207.0; SMILES N=C1C(=O)c2ccccc2C(=O)C1Cl; InChIKey XVLIXCWHTLFDNK-UHFFFAOYSA-N; KEGG C18584
Chlormequat (cpd19849): formula C5H13ClN, charge 1, mass 122.0; SMILES C[N+](C)(C)CCCl; InChIKey JUZXDNPBRPUIOR-UHFFFAOYSA-N; synonyms antywylegacz; cyclocel; cycocel; KEGG C18585; MetaCyc CPD-6968
Calcium formate (cpd19850): formula C2H2CaO4, charge 0; SMILES O=C[O-].O=C[O-].[Ca+2]; InChIKey CBOCVOKPQGJKKJ-UHFFFAOYSA-L; synonyms Formic acid, calcium salt; KEGG C18586
Methyl isothiocyanate (cpd19851): formula C2H3NS, charge 0, mass 73.0; SMILES CN=C=S; InChIKey LGDSHSYDSCRFAB-UHFFFAOYSA-N; KEGG C18587
Sodium fluoroacetate (cpd19852): formula C2H2FNaO2, charge 0; SMILES O=C([O-])CF.[Na+]; InChIKey JGFYQVQAXANWJU-UHFFFAOYSA-M; synonyms Sodium monofluoroacetate; KEGG C18588
Bifenazate (cpd19853): formula C17H20N2O3, charge 0, mass 300.0; SMILES COc1ccc(-c2ccccc2)cc1NNC(=O)OC(C)C; InChIKey VHLKTXFWDRXILV-UHFFFAOYSA-N; KEGG C18589
Pymetrozine (cpd19854): formula C10H11N5O, charge 0, mass 217.0; SMILES CC1=NNC(=O)N(/N=C/c2cccnc2)C1; InChIKey QHMTXANCGGJZRX-WUXMJOGZSA-N; KEGG C18590
Famoxadone (cpd19855): formula C22H18N2O4, charge 0, mass 374.0; SMILES CC1(c2cccc(Oc3ccccc3)c2)OC(=O)N(Nc2ccccc2)C1=O; InChIKey IUNUPHVWZMSNAU-UHFFFAOYSA-N; KEGG C18591
Pentoxazone (cpd19856): formula C17H17ClFNO4, charge 0, mass 353.0; SMILES CC(C)=C1OC(=O)N(c2cc(OC3CCCC3)c(Cl)cc2F)C1=O; InChIKey JZPKLLLUDLHCEL-UHFFFAOYSA-N; KEGG C18592
Fenhexamid (cpd19857): formula C14H17Cl2NO2, charge 0, mass 301.0; SMILES CC1(C(=O)Nc2ccc(O)c(Cl)c2Cl)CCCCC1; InChIKey VDLGAVXLJYLFDH-UHFFFAOYSA-N; KEGG C18593